Organism: Xanthomonas campestris pv. campestris (strain ATCC 33913 / DSM 3586 / NCPPB 528 / LMG 568 / P 25)

Sub-pathway: S-adenosyl-L-methionine from L-methionine
Step 1 of 1: S-adenosylmethionine synthase, gene metK (XCC0761), UniProt Q8PCH3, EC 2.5.1.6
  L-methionine + ATP + H2O = S-adenosyl-L-methionine + phosphate + diphosphate [RHEA:21080]
  Cofactors: Mg(2+), K(+)
  Location: Cytoplasm
  Evidence for the pathway: by sequence model

Pathway: S-adenosyl-L-methionine biosynthesis (amino-acid biosynthesis) in Xanthomonas campestris pv. campestris (strain ATCC 33913 / DSM 3586 / NCPPB 528 / LMG 568 / P 25).
